arginine transport system ATP-binding protein
KEGG ortholog K10000
Symbol: artP
EC: 7.4.2.1

Pathways
  ABC transporters (map02010)

Functional classification
  KEGG pathway modules > Structural complex > Environmental information processing > Phosphate and amino acid transport system > M00229  Arginine transport system
  Enzymes > 3. Hydrolases > 3.6  Acting on acid anhydrides > 3.6.3  Acting on acid anhydrides to catalyse transmembrane movement of substances > 3.6.3.-
  Transporters > ABC Transporters, Prokaryotic Type > Phosphate and amino acid transporters > Arginine transporter [Table]

Genes in model organisms
  Escherichia coli K-12 MG1655: artP

Cross-references
  COG:
  TC:

References
  Hosie AH and Poole PS. Bacterial ABC transporters of amino acids. Res Microbiol 152:259-70 (2001)
  Walshaw DL et al. Distribution of a sub-class of bacterial ABC polar amino acid transporter and identification of an N-terminal region involved in solute specificity. FEBS Lett 414:397-401 (1997) PMID:9315727
